Pathway figure: Tumor Necrosis Factor Alpha and Insulin-Like Growth Factor 1 Induced Modifications of the Gene Expression Kinetics of Differentiating Skeletal Muscle Cells
Paper: Tumor Necrosis Factor Alpha and Insulin-Like Growth Factor 1 Induced Modifications of the Gene Expression Kinetics of Differentiating Skeletal Muscle Cells. Swanhild U. Meyer, et al. PLoS One. 2015;10(10):e0139520. PMC4598026, Fig 5
Automatic matches of the figure's words to Homo sapiens gene names (unchecked): AKNAD1, CMBL, UNC13C, NDST4, CAPN6, SEMA6A, LIX1, CSDC2, ASPN, FIBIN, PARM1, CPA1, SLC40A1, MYBPC1, NRK, SEMA6D, SEMA5A, SEMA3C, SERPINB2

Caption: We identified genes and pathway associations, which have not been described before in skeletal myocyte differentiation or have been reported to have a different regulation than the one observed in the current study. A plus indicates upregulation during differentiation and a minus indicates downregulation. Moreover, we show genes which are inversely regulated by TNF-α, but have not been defined before, to be regulated in skeletal myocyte differentiation and response to TNF-α.
